Organism: Homo sapiens
Source: UniProt family, family

Members (2):
- QTRT1, QTRT2

Category: Queuine tRNA-ribosyltransferase